An enzyme class
Reactions measured:
- Thymidine + Base <-> Thymine + 2-Deoxy-D-ribosyl-base
- Adenine + Deoxyinosine <-> Hypoxanthine + Deoxyadenosine
- Adenine + 2'-Deoxycytidine <-> Cytosine + Deoxyadenosine
- Cytosine + Deoxyguanosine <-> Guanine + 2'-Deoxycytidine
- Cytosine + 2'-Deoxycytidine <-> Cytosine + 2'-Deoxycytidine
- Cytosine + Deoxyinosine <-> Hypoxanthine + 2'-Deoxycytidine
- Adenine + Deoxyadenosine <-> Adenine + Deoxyadenosine
- Adenine + Deoxyguanosine <-> Guanine + Deoxyadenosine

EC 2.4.2.6, nucleoside deoxyribosyltransferase (SABIO-RK enzyme)
Other names: nucleoside:purine(pyrimidine) deoxy-D-ribosyltransferase; purine(pyrimidine) nucleoside:purine(pyrimidine) deoxyribosyl transferase; deoxyribose transferase; nucleoside trans-N-deoxyribosylase; trans-deoxyribosylase; trans-N-deoxyribosylase; trans-N-glycosidase; nucleoside deoxyribosyltransferase I (purine nucleoside:purine deoxyribosyltransferase: strictly specific for transfer between purine bases); nucleoside deoxyribosyltransferase II [purine(pyrimidine) nucleoside:purine(pyrimidine) deoxyribosyltransferase]
Class: Transferases > Glycosyltransferases > Pentosyltransferases